MTREX
Organism: Homo sapiens
Identifier: P42285
Protein name: Exosome RNA helicase MTR4

Regulation collected from pathway and interaction resources:
ATR (Serine/threonine-protein kinase ATR) acts on MTREX [SPIKE; PMID 17478428]
Binding partners, no direction known: EXOSC2 [HINT, HPRD; PMID 29906447, 33961781, 11719186]; EXOSC4 [HINT, HPRD; PMID 11719186, 33961781]; EXOSC5 [HINT, HPRD; PMID 11719186, 26496610, 33961781]; EXOSC6 [HINT, HPRD; PMID 11719186, 15231747]; EXOSC7 [HINT, HPRD; PMID 11719186, 33961781]; MPHOSPH6 [HINT, HPRD, IntAct, SPIKE; PMID 17412707, 29906447, 33961781, 11719186, 15231747, 17145710]; NRDE2 [ELM, HINT; PMID 30842217]; NVL [ELM, HINT; PMID 31358741]; PALS2 [HINT, HPRD, SPIKE; PMID 11719186, 15231747]; PBX2 [HPRD, SPIKE; PMID 14667819, 17145710]; UPF2 [HPRD, SPIKE; PMID 15231747]; YWHAG [HINT, IntAct, SPIKE; PMID 17353931, 36931259, 17145710]; ZCCHC8 [ELM, HINT; PMID 31358741, 27905398, 29844170, 35688134, 35688157]

Intercellular roles and location: intracellular